# beta-porphyranase
KEGG ortholog K20830
Symbol: por
EC: 3.2.1.178
